RELA (RELA proto-oncogene, NF-kB subunit)
Homo sapiens, HTRIdb

Content: experimentally verified transcription factor binding to human genes, grouped by technique and paper

Chromatin Immunoprecipitation, PMID 12360408 (1):
IER3

Chromatin Immunoprecipitation, PMID 12665595 (1):
- MIA (MIA SH3 domain containing)

Chromatin Immunoprecipitation, PMID 15757899 (1):
- GDF15 (growth differentiation factor 15)

Chromatin Immunoprecipitation, PMID 15972680 (1):
- IL1B (interleukin 1 beta)

Chromatin Immunoprecipitation, PMID 16455661 (1):
ICAM1

Chromatin Immunoprecipitation, PMID 16608838 (1):
CYP3A4

Chromatin Immunoprecipitation, PMID 18226221 (18):
CCND1, FST, RGS20, STC2, PLAU, EDN1, AMIGO2, GABPB2, IL7R, G0S2, F3, BIRC3, TNFRSF11B, IGFBP5, PTX3, BDNF, MAT2A, CCL2

Chromatin Immunoprecipitation, PMID 18397880 (1):
- NOS3 (nitric oxide synthase 3)

Chromatin Immunoprecipitation, PMID 20018891 (8):
BHLHE40 CCN1 CCN2 FOSB NR4A1 NR4A2 NR4A3 RGS1

Chromatin Immunoprecipitation, PMID 20596086 (1):
PADI1

Chromatin Immunoprecipitation, PMID 20617556 (1):
- SIRT1 (sirtuin 1)

Electrophoretic Mobility Shift Assay, PMID 10201951 (1):
COL1A2

Electrophoretic Mobility Shift Assay, PMID 10803841 (1):
- PIGR (polymeric immunoglobulin receptor)

Electrophoretic Mobility Shift Assay, PMID 10961992 (1):
BRCA2

Electrophoretic Mobility Shift Assay, PMID 11076795 (1):
- CCL11 (C-C motif chemokine ligand 11)

Electrophoretic Mobility Shift Assay, PMID 11160303 (1):
- CD40LG (CD40 ligand)

Electrophoretic Mobility Shift Assay, PMID 11207625 (1):
DEFB4A

Electrophoretic Mobility Shift Assay, PMID 11559712 (1):
- CXCL5 (C-X-C motif chemokine ligand 5)

Electrophoretic Mobility Shift Assay, PMID 11877397 (1):
IRF7

Electrophoretic Mobility Shift Assay, PMID 12408953 (1):
SELE

Electrophoretic Mobility Shift Assay, PMID 12444129 (1):
- CR2 (complement C3d receptor 2)

Electrophoretic Mobility Shift Assay, PMID 15592513 (1):
BCL2A1

Electrophoretic Mobility Shift Assay, PMID 16249517 (1):
VCAM1

Electrophoretic Mobility Shift Assay, PMID 17709515 (1):
FCGRT

Electrophoretic Mobility Shift Assay, PMID 21628458 (1):
IL17C

Electrophoretic Mobility Shift Assay, PMID 7876168 (1):
- CXCL8 (C-X-C motif chemokine ligand 8)

Electrophoretic Mobility Shift Assay, PMID 8164652 (1):
CD74

Electrophoretic Mobility Shift Assay, PMID 9058597 (1):
NQO1

Electrophoretic Mobility Shift Assay, PMID 9374532 (1):
- IFNG (interferon gamma)
